Curated chemical-gene interactions, Comparative Toxicogenomics Database (part 31 of 37)
Organism: Homo sapiens

- [NOG protein co-treated with the compound co-treated with dorsomorphin co-treated with 4-(5-benzo(1,3)dioxol-5-yl-4-pyridin-2-yl-1H-imidazol-2-yl)benzamide] results in increased expression of RASGEF1A mRNA (PMID 27188386)
- [NOG protein co-treated with the compound co-treated with dorsomorphin co-treated with 4-(5-benzo(1,3)dioxol-5-yl-4-pyridin-2-yl-1H-imidazol-2-yl)benzamide] results in increased expression of RASGRP1 mRNA (PMID 27188386)
- [NOG protein co-treated with the compound co-treated with dorsomorphin co-treated with 4-(5-benzo(1,3)dioxol-5-yl-4-pyridin-2-yl-1H-imidazol-2-yl)benzamide] results in increased expression of RASGRP2 mRNA (PMID 27188386)
- [NOG protein co-treated with the compound co-treated with dorsomorphin co-treated with 4-(5-benzo(1,3)dioxol-5-yl-4-pyridin-2-yl-1H-imidazol-2-yl)benzamide] results in increased expression of RASL11B mRNA (PMID 27188386)
- [NOG protein co-treated with the compound co-treated with dorsomorphin co-treated with 4-(5-benzo(1,3)dioxol-5-yl-4-pyridin-2-yl-1H-imidazol-2-yl)benzamide] results in increased expression of RASL12 mRNA (PMID 27188386)
- [NOG protein co-treated with the compound co-treated with dorsomorphin co-treated with 4-(5-benzo(1,3)dioxol-5-yl-4-pyridin-2-yl-1H-imidazol-2-yl)benzamide] results in increased expression of RASSF3 mRNA (PMID 27188386)
- [NOG protein co-treated with the compound co-treated with dorsomorphin co-treated with 4-(5-benzo(1,3)dioxol-5-yl-4-pyridin-2-yl-1H-imidazol-2-yl)benzamide] results in increased expression of RASSF6 mRNA (PMID 27188386)
- [NOG protein co-treated with the compound co-treated with dorsomorphin co-treated with 4-(5-benzo(1,3)dioxol-5-yl-4-pyridin-2-yl-1H-imidazol-2-yl)benzamide] results in increased expression of RBFOX1 mRNA (PMID 27188386)
- [NOG protein co-treated with the compound co-treated with dorsomorphin co-treated with 4-(5-benzo(1,3)dioxol-5-yl-4-pyridin-2-yl-1H-imidazol-2-yl)benzamide] results in increased expression of RBM43 mRNA (PMID 27188386)
- [NOG protein co-treated with the compound co-treated with dorsomorphin co-treated with 4-(5-benzo(1,3)dioxol-5-yl-4-pyridin-2-yl-1H-imidazol-2-yl)benzamide] results in increased expression of RBM47 mRNA (PMID 27188386)
- [NOG protein co-treated with the compound co-treated with dorsomorphin co-treated with 4-(5-benzo(1,3)dioxol-5-yl-4-pyridin-2-yl-1H-imidazol-2-yl)benzamide] results in increased expression of RBMS3 mRNA (PMID 27188386)
- [NOG protein co-treated with the compound co-treated with dorsomorphin co-treated with 4-(5-benzo(1,3)dioxol-5-yl-4-pyridin-2-yl-1H-imidazol-2-yl)benzamide] results in increased expression of RBP1 mRNA (PMID 27188386)
- [NOG protein co-treated with the compound co-treated with dorsomorphin co-treated with 4-(5-benzo(1,3)dioxol-5-yl-4-pyridin-2-yl-1H-imidazol-2-yl)benzamide] results in increased expression of RBP7 mRNA (PMID 27188386)
- [NOG protein co-treated with the compound co-treated with dorsomorphin co-treated with 4-(5-benzo(1,3)dioxol-5-yl-4-pyridin-2-yl-1H-imidazol-2-yl)benzamide] results in increased expression of RBPMS2 mRNA (PMID 27188386)
- [NOG protein co-treated with the compound co-treated with dorsomorphin co-treated with 4-(5-benzo(1,3)dioxol-5-yl-4-pyridin-2-yl-1H-imidazol-2-yl)benzamide] results in increased expression of RBPMS mRNA (PMID 27188386)
- [NOG protein co-treated with the compound co-treated with dorsomorphin co-treated with 4-(5-benzo(1,3)dioxol-5-yl-4-pyridin-2-yl-1H-imidazol-2-yl)benzamide] results in increased expression of RCAN1 mRNA (PMID 27188386)
- [NOG protein co-treated with the compound co-treated with dorsomorphin co-treated with 4-(5-benzo(1,3)dioxol-5-yl-4-pyridin-2-yl-1H-imidazol-2-yl)benzamide] results in increased expression of RCN3 mRNA (PMID 27188386)
- [NOG protein co-treated with the compound co-treated with dorsomorphin co-treated with 4-(5-benzo(1,3)dioxol-5-yl-4-pyridin-2-yl-1H-imidazol-2-yl)benzamide] results in increased expression of RCSD1 mRNA (PMID 27188386)
- [NOG protein co-treated with the compound co-treated with dorsomorphin co-treated with 4-(5-benzo(1,3)dioxol-5-yl-4-pyridin-2-yl-1H-imidazol-2-yl)benzamide] results in increased expression of RDH10 mRNA (PMID 27188386)
- [NOG protein co-treated with the compound co-treated with dorsomorphin co-treated with 4-(5-benzo(1,3)dioxol-5-yl-4-pyridin-2-yl-1H-imidazol-2-yl)benzamide] results in increased expression of REEP1 mRNA (PMID 27188386)
- [NOG protein co-treated with the compound co-treated with dorsomorphin co-treated with 4-(5-benzo(1,3)dioxol-5-yl-4-pyridin-2-yl-1H-imidazol-2-yl)benzamide] results in increased expression of REEP5 mRNA (PMID 27188386)
- [NOG protein co-treated with the compound co-treated with dorsomorphin co-treated with 4-(5-benzo(1,3)dioxol-5-yl-4-pyridin-2-yl-1H-imidazol-2-yl)benzamide] results in increased expression of RELL1 mRNA (PMID 27188386)
- [NOG protein co-treated with the compound co-treated with dorsomorphin co-treated with 4-(5-benzo(1,3)dioxol-5-yl-4-pyridin-2-yl-1H-imidazol-2-yl)benzamide] results in increased expression of RELN mRNA (PMID 27188386)
- [NOG protein co-treated with the compound co-treated with dorsomorphin co-treated with 4-(5-benzo(1,3)dioxol-5-yl-4-pyridin-2-yl-1H-imidazol-2-yl)benzamide] results in increased expression of RERG mRNA (PMID 27188386)
- [NOG protein co-treated with the compound co-treated with dorsomorphin co-treated with 4-(5-benzo(1,3)dioxol-5-yl-4-pyridin-2-yl-1H-imidazol-2-yl)benzamide] results in increased expression of RET mRNA (PMID 27188386)
- [NOG protein co-treated with the compound co-treated with dorsomorphin co-treated with 4-(5-benzo(1,3)dioxol-5-yl-4-pyridin-2-yl-1H-imidazol-2-yl)benzamide] results in increased expression of RETREG1 mRNA (PMID 27188386)
- [NOG protein co-treated with the compound co-treated with dorsomorphin co-treated with 4-(5-benzo(1,3)dioxol-5-yl-4-pyridin-2-yl-1H-imidazol-2-yl)benzamide] results in increased expression of REXO2 mRNA (PMID 27188386)
- [NOG protein co-treated with the compound co-treated with dorsomorphin co-treated with 4-(5-benzo(1,3)dioxol-5-yl-4-pyridin-2-yl-1H-imidazol-2-yl)benzamide] results in increased expression of RFLNB mRNA (PMID 27188386)
- [NOG protein co-treated with the compound co-treated with dorsomorphin co-treated with 4-(5-benzo(1,3)dioxol-5-yl-4-pyridin-2-yl-1H-imidazol-2-yl)benzamide] results in increased expression of RFTN1 mRNA (PMID 27188386)
- [NOG protein co-treated with the compound co-treated with dorsomorphin co-treated with 4-(5-benzo(1,3)dioxol-5-yl-4-pyridin-2-yl-1H-imidazol-2-yl)benzamide] results in increased expression of RFTN2 mRNA (PMID 27188386)
- [NOG protein co-treated with the compound co-treated with dorsomorphin co-treated with 4-(5-benzo(1,3)dioxol-5-yl-4-pyridin-2-yl-1H-imidazol-2-yl)benzamide] results in increased expression of RFX2 mRNA (PMID 27188386)
- [NOG protein co-treated with the compound co-treated with dorsomorphin co-treated with 4-(5-benzo(1,3)dioxol-5-yl-4-pyridin-2-yl-1H-imidazol-2-yl)benzamide] results in increased expression of RGCC mRNA (PMID 27188386)
- [NOG protein co-treated with the compound co-treated with dorsomorphin co-treated with 4-(5-benzo(1,3)dioxol-5-yl-4-pyridin-2-yl-1H-imidazol-2-yl)benzamide] results in increased expression of RGL3 mRNA (PMID 27188386)
- [NOG protein co-treated with the compound co-treated with dorsomorphin co-treated with 4-(5-benzo(1,3)dioxol-5-yl-4-pyridin-2-yl-1H-imidazol-2-yl)benzamide] results in increased expression of RGS10 mRNA (PMID 27188386)
- [NOG protein co-treated with the compound co-treated with dorsomorphin co-treated with 4-(5-benzo(1,3)dioxol-5-yl-4-pyridin-2-yl-1H-imidazol-2-yl)benzamide] results in increased expression of RGS4 mRNA (PMID 27188386)
- [NOG protein co-treated with the compound co-treated with dorsomorphin co-treated with 4-(5-benzo(1,3)dioxol-5-yl-4-pyridin-2-yl-1H-imidazol-2-yl)benzamide] results in increased expression of RGS5 mRNA (PMID 27188386)
- [NOG protein co-treated with the compound co-treated with dorsomorphin co-treated with 4-(5-benzo(1,3)dioxol-5-yl-4-pyridin-2-yl-1H-imidazol-2-yl)benzamide] results in increased expression of RGS7 mRNA (PMID 27188386)
- [NOG protein co-treated with the compound co-treated with dorsomorphin co-treated with 4-(5-benzo(1,3)dioxol-5-yl-4-pyridin-2-yl-1H-imidazol-2-yl)benzamide] results in increased expression of RHOB mRNA (PMID 27188386)
- [NOG protein co-treated with the compound co-treated with dorsomorphin co-treated with 4-(5-benzo(1,3)dioxol-5-yl-4-pyridin-2-yl-1H-imidazol-2-yl)benzamide] results in increased expression of RHOBTB2 mRNA (PMID 27188386)
- [NOG protein co-treated with the compound co-treated with dorsomorphin co-treated with 4-(5-benzo(1,3)dioxol-5-yl-4-pyridin-2-yl-1H-imidazol-2-yl)benzamide] results in increased expression of RHOBTB3 mRNA (PMID 27188386)
- [NOG protein co-treated with the compound co-treated with dorsomorphin co-treated with 4-(5-benzo(1,3)dioxol-5-yl-4-pyridin-2-yl-1H-imidazol-2-yl)benzamide] results in increased expression of RHOF mRNA (PMID 27188386)
- [NOG protein co-treated with the compound co-treated with dorsomorphin co-treated with 4-(5-benzo(1,3)dioxol-5-yl-4-pyridin-2-yl-1H-imidazol-2-yl)benzamide] results in increased expression of RHOJ mRNA (PMID 27188386)
- [NOG protein co-treated with the compound co-treated with dorsomorphin co-treated with 4-(5-benzo(1,3)dioxol-5-yl-4-pyridin-2-yl-1H-imidazol-2-yl)benzamide] results in increased expression of RHOQ mRNA (PMID 27188386)
- [NOG protein co-treated with the compound co-treated with dorsomorphin co-treated with 4-(5-benzo(1,3)dioxol-5-yl-4-pyridin-2-yl-1H-imidazol-2-yl)benzamide] results in increased expression of RIGI mRNA (PMID 27188386)
- [NOG protein co-treated with the compound co-treated with dorsomorphin co-treated with 4-(5-benzo(1,3)dioxol-5-yl-4-pyridin-2-yl-1H-imidazol-2-yl)benzamide] results in increased expression of RIMBP2 mRNA (PMID 27188386)
- [NOG protein co-treated with the compound co-treated with dorsomorphin co-treated with 4-(5-benzo(1,3)dioxol-5-yl-4-pyridin-2-yl-1H-imidazol-2-yl)benzamide] results in increased expression of RIMS1 mRNA (PMID 27188386)
- [NOG protein co-treated with the compound co-treated with dorsomorphin co-treated with 4-(5-benzo(1,3)dioxol-5-yl-4-pyridin-2-yl-1H-imidazol-2-yl)benzamide] results in increased expression of RIMS2 mRNA (PMID 27188386)
- [NOG protein co-treated with the compound co-treated with dorsomorphin co-treated with 4-(5-benzo(1,3)dioxol-5-yl-4-pyridin-2-yl-1H-imidazol-2-yl)benzamide] results in increased expression of RIOX2 mRNA (PMID 27188386)
- [NOG protein co-treated with the compound co-treated with dorsomorphin co-treated with 4-(5-benzo(1,3)dioxol-5-yl-4-pyridin-2-yl-1H-imidazol-2-yl)benzamide] results in increased expression of RIPK4 mRNA (PMID 27188386)
- [NOG protein co-treated with the compound co-treated with dorsomorphin co-treated with 4-(5-benzo(1,3)dioxol-5-yl-4-pyridin-2-yl-1H-imidazol-2-yl)benzamide] results in increased expression of RIPOR2 mRNA (PMID 27188386)
- [NOG protein co-treated with the compound co-treated with dorsomorphin co-treated with 4-(5-benzo(1,3)dioxol-5-yl-4-pyridin-2-yl-1H-imidazol-2-yl)benzamide] results in increased expression of RLIM mRNA (PMID 27188386)
- [NOG protein co-treated with the compound co-treated with dorsomorphin co-treated with 4-(5-benzo(1,3)dioxol-5-yl-4-pyridin-2-yl-1H-imidazol-2-yl)benzamide] results in increased expression of RNASE4 mRNA (PMID 27188386)
- [NOG protein co-treated with the compound co-treated with dorsomorphin co-treated with 4-(5-benzo(1,3)dioxol-5-yl-4-pyridin-2-yl-1H-imidazol-2-yl)benzamide] results in increased expression of RND3 mRNA (PMID 27188386)
- [NOG protein co-treated with the compound co-treated with dorsomorphin co-treated with 4-(5-benzo(1,3)dioxol-5-yl-4-pyridin-2-yl-1H-imidazol-2-yl)benzamide] results in increased expression of RNF128 mRNA (PMID 27188386)
- [NOG protein co-treated with the compound co-treated with dorsomorphin co-treated with 4-(5-benzo(1,3)dioxol-5-yl-4-pyridin-2-yl-1H-imidazol-2-yl)benzamide] results in increased expression of RNF144B mRNA (PMID 27188386)
- [NOG protein co-treated with the compound co-treated with dorsomorphin co-treated with 4-(5-benzo(1,3)dioxol-5-yl-4-pyridin-2-yl-1H-imidazol-2-yl)benzamide] results in increased expression of RNF150 mRNA (PMID 27188386)
- [NOG protein co-treated with the compound co-treated with dorsomorphin co-treated with 4-(5-benzo(1,3)dioxol-5-yl-4-pyridin-2-yl-1H-imidazol-2-yl)benzamide] results in increased expression of RNF157 mRNA (PMID 27188386)
- [NOG protein co-treated with the compound co-treated with dorsomorphin co-treated with 4-(5-benzo(1,3)dioxol-5-yl-4-pyridin-2-yl-1H-imidazol-2-yl)benzamide] results in increased expression of RNF43 mRNA (PMID 27188386)
- [NOG protein co-treated with the compound co-treated with dorsomorphin co-treated with 4-(5-benzo(1,3)dioxol-5-yl-4-pyridin-2-yl-1H-imidazol-2-yl)benzamide] results in increased expression of RNFT1 mRNA (PMID 27188386)
- [NOG protein co-treated with the compound co-treated with dorsomorphin co-treated with 4-(5-benzo(1,3)dioxol-5-yl-4-pyridin-2-yl-1H-imidazol-2-yl)benzamide] results in increased expression of ROBO2 mRNA (PMID 27188386)
- [NOG protein co-treated with the compound co-treated with dorsomorphin co-treated with 4-(5-benzo(1,3)dioxol-5-yl-4-pyridin-2-yl-1H-imidazol-2-yl)benzamide] results in increased expression of ROR1 mRNA (PMID 27188386)
- [NOG protein co-treated with the compound co-treated with dorsomorphin co-treated with 4-(5-benzo(1,3)dioxol-5-yl-4-pyridin-2-yl-1H-imidazol-2-yl)benzamide] results in increased expression of ROR2 mRNA (PMID 27188386)
- [NOG protein co-treated with the compound co-treated with dorsomorphin co-treated with 4-(5-benzo(1,3)dioxol-5-yl-4-pyridin-2-yl-1H-imidazol-2-yl)benzamide] results in increased expression of RORA mRNA (PMID 27188386)
- [NOG protein co-treated with the compound co-treated with dorsomorphin co-treated with 4-(5-benzo(1,3)dioxol-5-yl-4-pyridin-2-yl-1H-imidazol-2-yl)benzamide] results in increased expression of RPL15 mRNA (PMID 27188386)
- [NOG protein co-treated with the compound co-treated with dorsomorphin co-treated with 4-(5-benzo(1,3)dioxol-5-yl-4-pyridin-2-yl-1H-imidazol-2-yl)benzamide] results in increased expression of RPL22L1 mRNA (PMID 27188386)
- [NOG protein co-treated with the compound co-treated with dorsomorphin co-treated with 4-(5-benzo(1,3)dioxol-5-yl-4-pyridin-2-yl-1H-imidazol-2-yl)benzamide] results in increased expression of RPP25 mRNA (PMID 27188386)
- [NOG protein co-treated with the compound co-treated with dorsomorphin co-treated with 4-(5-benzo(1,3)dioxol-5-yl-4-pyridin-2-yl-1H-imidazol-2-yl)benzamide] results in increased expression of RPP40 mRNA (PMID 27188386)
- [NOG protein co-treated with the compound co-treated with dorsomorphin co-treated with 4-(5-benzo(1,3)dioxol-5-yl-4-pyridin-2-yl-1H-imidazol-2-yl)benzamide] results in increased expression of RPRML mRNA (PMID 27188386)
- [NOG protein co-treated with the compound co-treated with dorsomorphin co-treated with 4-(5-benzo(1,3)dioxol-5-yl-4-pyridin-2-yl-1H-imidazol-2-yl)benzamide] results in increased expression of RPRM mRNA (PMID 27188386)
- [NOG protein co-treated with the compound co-treated with dorsomorphin co-treated with 4-(5-benzo(1,3)dioxol-5-yl-4-pyridin-2-yl-1H-imidazol-2-yl)benzamide] results in increased expression of RPS24 mRNA (PMID 27188386)
- [NOG protein co-treated with the compound co-treated with dorsomorphin co-treated with 4-(5-benzo(1,3)dioxol-5-yl-4-pyridin-2-yl-1H-imidazol-2-yl)benzamide] results in increased expression of RPS27L mRNA (PMID 27188386)
- [NOG protein co-treated with the compound co-treated with dorsomorphin co-treated with 4-(5-benzo(1,3)dioxol-5-yl-4-pyridin-2-yl-1H-imidazol-2-yl)benzamide] results in increased expression of RPUSD3 mRNA (PMID 27188386)
- [NOG protein co-treated with the compound co-treated with dorsomorphin co-treated with 4-(5-benzo(1,3)dioxol-5-yl-4-pyridin-2-yl-1H-imidazol-2-yl)benzamide] results in increased expression of RRAGD mRNA (PMID 27188386)
- [NOG protein co-treated with the compound co-treated with dorsomorphin co-treated with 4-(5-benzo(1,3)dioxol-5-yl-4-pyridin-2-yl-1H-imidazol-2-yl)benzamide] results in increased expression of RRBP1 mRNA (PMID 27188386)
- [NOG protein co-treated with the compound co-treated with dorsomorphin co-treated with 4-(5-benzo(1,3)dioxol-5-yl-4-pyridin-2-yl-1H-imidazol-2-yl)benzamide] results in increased expression of RREB1 mRNA (PMID 27188386)
- [NOG protein co-treated with the compound co-treated with dorsomorphin co-treated with 4-(5-benzo(1,3)dioxol-5-yl-4-pyridin-2-yl-1H-imidazol-2-yl)benzamide] results in increased expression of RRP15 mRNA (PMID 27188386)
- [NOG protein co-treated with the compound co-treated with dorsomorphin co-treated with 4-(5-benzo(1,3)dioxol-5-yl-4-pyridin-2-yl-1H-imidazol-2-yl)benzamide] results in increased expression of RRS1 mRNA (PMID 27188386)
- [NOG protein co-treated with the compound co-treated with dorsomorphin co-treated with 4-(5-benzo(1,3)dioxol-5-yl-4-pyridin-2-yl-1H-imidazol-2-yl)benzamide] results in increased expression of RSU1 mRNA (PMID 27188386)
- [NOG protein co-treated with the compound co-treated with dorsomorphin co-treated with 4-(5-benzo(1,3)dioxol-5-yl-4-pyridin-2-yl-1H-imidazol-2-yl)benzamide] results in increased expression of RTN2 mRNA (PMID 27188386)
- [NOG protein co-treated with the compound co-treated with dorsomorphin co-treated with 4-(5-benzo(1,3)dioxol-5-yl-4-pyridin-2-yl-1H-imidazol-2-yl)benzamide] results in increased expression of RTN4IP1 mRNA (PMID 27188386)
- [NOG protein co-treated with the compound co-treated with dorsomorphin co-treated with 4-(5-benzo(1,3)dioxol-5-yl-4-pyridin-2-yl-1H-imidazol-2-yl)benzamide] results in increased expression of RUBCNL mRNA (PMID 27188386)
- [NOG protein co-treated with the compound co-treated with dorsomorphin co-treated with 4-(5-benzo(1,3)dioxol-5-yl-4-pyridin-2-yl-1H-imidazol-2-yl)benzamide] results in increased expression of RUFY2 mRNA (PMID 27188386)
- [NOG protein co-treated with the compound co-treated with dorsomorphin co-treated with 4-(5-benzo(1,3)dioxol-5-yl-4-pyridin-2-yl-1H-imidazol-2-yl)benzamide] results in increased expression of RUNDC3B mRNA (PMID 27188386)
- [NOG protein co-treated with the compound co-treated with dorsomorphin co-treated with 4-(5-benzo(1,3)dioxol-5-yl-4-pyridin-2-yl-1H-imidazol-2-yl)benzamide] results in increased expression of RUNX1T1 mRNA (PMID 27188386)
- [NOG protein co-treated with the compound co-treated with dorsomorphin co-treated with 4-(5-benzo(1,3)dioxol-5-yl-4-pyridin-2-yl-1H-imidazol-2-yl)benzamide] results in increased expression of RUNX2 mRNA (PMID 27188386)
- [NOG protein co-treated with the compound co-treated with dorsomorphin co-treated with 4-(5-benzo(1,3)dioxol-5-yl-4-pyridin-2-yl-1H-imidazol-2-yl)benzamide] results in increased expression of RUNX3 mRNA (PMID 27188386)
- [NOG protein co-treated with the compound co-treated with dorsomorphin co-treated with 4-(5-benzo(1,3)dioxol-5-yl-4-pyridin-2-yl-1H-imidazol-2-yl)benzamide] results in increased expression of S100A10 mRNA (PMID 27188386)
- [NOG protein co-treated with the compound co-treated with dorsomorphin co-treated with 4-(5-benzo(1,3)dioxol-5-yl-4-pyridin-2-yl-1H-imidazol-2-yl)benzamide] results in increased expression of S100A11 mRNA (PMID 27188386)
- [NOG protein co-treated with the compound co-treated with dorsomorphin co-treated with 4-(5-benzo(1,3)dioxol-5-yl-4-pyridin-2-yl-1H-imidazol-2-yl)benzamide] results in increased expression of S100A14 mRNA (PMID 27188386)
- [NOG protein co-treated with the compound co-treated with dorsomorphin co-treated with 4-(5-benzo(1,3)dioxol-5-yl-4-pyridin-2-yl-1H-imidazol-2-yl)benzamide] results in increased expression of S100A4 mRNA (PMID 27188386)
- [NOG protein co-treated with the compound co-treated with dorsomorphin co-treated with 4-(5-benzo(1,3)dioxol-5-yl-4-pyridin-2-yl-1H-imidazol-2-yl)benzamide] results in increased expression of S100A6 mRNA (PMID 27188386)
- [NOG protein co-treated with the compound co-treated with dorsomorphin co-treated with 4-(5-benzo(1,3)dioxol-5-yl-4-pyridin-2-yl-1H-imidazol-2-yl)benzamide] results in increased expression of S100A8 mRNA (PMID 27188386)
- [NOG protein co-treated with the compound co-treated with dorsomorphin co-treated with 4-(5-benzo(1,3)dioxol-5-yl-4-pyridin-2-yl-1H-imidazol-2-yl)benzamide] results in increased expression of S100B mRNA (PMID 27188386)
- [NOG protein co-treated with the compound co-treated with dorsomorphin co-treated with 4-(5-benzo(1,3)dioxol-5-yl-4-pyridin-2-yl-1H-imidazol-2-yl)benzamide] results in increased expression of S1PR5 mRNA (PMID 27188386)
- [NOG protein co-treated with the compound co-treated with dorsomorphin co-treated with 4-(5-benzo(1,3)dioxol-5-yl-4-pyridin-2-yl-1H-imidazol-2-yl)benzamide] results in increased expression of SAMD4A mRNA (PMID 27188386)
- [NOG protein co-treated with the compound co-treated with dorsomorphin co-treated with 4-(5-benzo(1,3)dioxol-5-yl-4-pyridin-2-yl-1H-imidazol-2-yl)benzamide] results in increased expression of SAMHD1 mRNA (PMID 27188386)
- [NOG protein co-treated with the compound co-treated with dorsomorphin co-treated with 4-(5-benzo(1,3)dioxol-5-yl-4-pyridin-2-yl-1H-imidazol-2-yl)benzamide] results in increased expression of SAR1B mRNA (PMID 27188386)
- [NOG protein co-treated with the compound co-treated with dorsomorphin co-treated with 4-(5-benzo(1,3)dioxol-5-yl-4-pyridin-2-yl-1H-imidazol-2-yl)benzamide] results in increased expression of SAT1 mRNA (PMID 27188386)
- [NOG protein co-treated with the compound co-treated with dorsomorphin co-treated with 4-(5-benzo(1,3)dioxol-5-yl-4-pyridin-2-yl-1H-imidazol-2-yl)benzamide] results in increased expression of SATB2 mRNA (PMID 27188386)
- [NOG protein co-treated with the compound co-treated with dorsomorphin co-treated with 4-(5-benzo(1,3)dioxol-5-yl-4-pyridin-2-yl-1H-imidazol-2-yl)benzamide] results in increased expression of SC5D mRNA (PMID 27188386)
- [NOG protein co-treated with the compound co-treated with dorsomorphin co-treated with 4-(5-benzo(1,3)dioxol-5-yl-4-pyridin-2-yl-1H-imidazol-2-yl)benzamide] results in increased expression of SCFD2 mRNA (PMID 27188386)
- [NOG protein co-treated with the compound co-treated with dorsomorphin co-treated with 4-(5-benzo(1,3)dioxol-5-yl-4-pyridin-2-yl-1H-imidazol-2-yl)benzamide] results in increased expression of SCG2 mRNA (PMID 27188386)
- [NOG protein co-treated with the compound co-treated with dorsomorphin co-treated with 4-(5-benzo(1,3)dioxol-5-yl-4-pyridin-2-yl-1H-imidazol-2-yl)benzamide] results in increased expression of SCG3 mRNA (PMID 27188386)
- [NOG protein co-treated with the compound co-treated with dorsomorphin co-treated with 4-(5-benzo(1,3)dioxol-5-yl-4-pyridin-2-yl-1H-imidazol-2-yl)benzamide] results in increased expression of SCGB3A2 mRNA (PMID 27188386)
- [NOG protein co-treated with the compound co-treated with dorsomorphin co-treated with 4-(5-benzo(1,3)dioxol-5-yl-4-pyridin-2-yl-1H-imidazol-2-yl)benzamide] results in increased expression of SCIN mRNA (PMID 27188386)
- [NOG protein co-treated with the compound co-treated with dorsomorphin co-treated with 4-(5-benzo(1,3)dioxol-5-yl-4-pyridin-2-yl-1H-imidazol-2-yl)benzamide] results in increased expression of SCLT1 mRNA (PMID 27188386)
- [NOG protein co-treated with the compound co-treated with dorsomorphin co-treated with 4-(5-benzo(1,3)dioxol-5-yl-4-pyridin-2-yl-1H-imidazol-2-yl)benzamide] results in increased expression of SCML1 mRNA (PMID 27188386)
- [NOG protein co-treated with the compound co-treated with dorsomorphin co-treated with 4-(5-benzo(1,3)dioxol-5-yl-4-pyridin-2-yl-1H-imidazol-2-yl)benzamide] results in increased expression of SCN1A mRNA (PMID 27188386)
- [NOG protein co-treated with the compound co-treated with dorsomorphin co-treated with 4-(5-benzo(1,3)dioxol-5-yl-4-pyridin-2-yl-1H-imidazol-2-yl)benzamide] results in increased expression of SCN2B mRNA (PMID 27188386)
- [NOG protein co-treated with the compound co-treated with dorsomorphin co-treated with 4-(5-benzo(1,3)dioxol-5-yl-4-pyridin-2-yl-1H-imidazol-2-yl)benzamide] results in increased expression of SCN3A mRNA (PMID 27188386)
- [NOG protein co-treated with the compound co-treated with dorsomorphin co-treated with 4-(5-benzo(1,3)dioxol-5-yl-4-pyridin-2-yl-1H-imidazol-2-yl)benzamide] results in increased expression of SCN4B mRNA (PMID 27188386)
- [NOG protein co-treated with the compound co-treated with dorsomorphin co-treated with 4-(5-benzo(1,3)dioxol-5-yl-4-pyridin-2-yl-1H-imidazol-2-yl)benzamide] results in increased expression of SCN9A mRNA (PMID 27188386)
- [NOG protein co-treated with the compound co-treated with dorsomorphin co-treated with 4-(5-benzo(1,3)dioxol-5-yl-4-pyridin-2-yl-1H-imidazol-2-yl)benzamide] results in increased expression of SCNN1A mRNA (PMID 27188386)
- [NOG protein co-treated with the compound co-treated with dorsomorphin co-treated with 4-(5-benzo(1,3)dioxol-5-yl-4-pyridin-2-yl-1H-imidazol-2-yl)benzamide] results in increased expression of SCPEP1 mRNA (PMID 27188386)
- [NOG protein co-treated with the compound co-treated with dorsomorphin co-treated with 4-(5-benzo(1,3)dioxol-5-yl-4-pyridin-2-yl-1H-imidazol-2-yl)benzamide] results in increased expression of SCRG1 mRNA (PMID 27188386)
- [NOG protein co-treated with the compound co-treated with dorsomorphin co-treated with 4-(5-benzo(1,3)dioxol-5-yl-4-pyridin-2-yl-1H-imidazol-2-yl)benzamide] results in increased expression of SDCCAG8 mRNA (PMID 27188386)
- [NOG protein co-treated with the compound co-treated with dorsomorphin co-treated with 4-(5-benzo(1,3)dioxol-5-yl-4-pyridin-2-yl-1H-imidazol-2-yl)benzamide] results in increased expression of SDF2L1 mRNA (PMID 27188386)
- [NOG protein co-treated with the compound co-treated with dorsomorphin co-treated with 4-(5-benzo(1,3)dioxol-5-yl-4-pyridin-2-yl-1H-imidazol-2-yl)benzamide] results in increased expression of SDK1 mRNA (PMID 27188386)
- [NOG protein co-treated with the compound co-treated with dorsomorphin co-treated with 4-(5-benzo(1,3)dioxol-5-yl-4-pyridin-2-yl-1H-imidazol-2-yl)benzamide] results in increased expression of SEC22C mRNA (PMID 27188386)
- [NOG protein co-treated with the compound co-treated with dorsomorphin co-treated with 4-(5-benzo(1,3)dioxol-5-yl-4-pyridin-2-yl-1H-imidazol-2-yl)benzamide] results in increased expression of SEC24D mRNA (PMID 27188386)
- [NOG protein co-treated with the compound co-treated with dorsomorphin co-treated with 4-(5-benzo(1,3)dioxol-5-yl-4-pyridin-2-yl-1H-imidazol-2-yl)benzamide] results in increased expression of SEC61B mRNA (PMID 27188386)
- [NOG protein co-treated with the compound co-treated with dorsomorphin co-treated with 4-(5-benzo(1,3)dioxol-5-yl-4-pyridin-2-yl-1H-imidazol-2-yl)benzamide] results in increased expression of SEL1L3 mRNA (PMID 27188386)
- [NOG protein co-treated with the compound co-treated with dorsomorphin co-treated with 4-(5-benzo(1,3)dioxol-5-yl-4-pyridin-2-yl-1H-imidazol-2-yl)benzamide] results in increased expression of SEL1L mRNA (PMID 27188386)
- [NOG protein co-treated with the compound co-treated with dorsomorphin co-treated with 4-(5-benzo(1,3)dioxol-5-yl-4-pyridin-2-yl-1H-imidazol-2-yl)benzamide] results in increased expression of SELENOI mRNA (PMID 27188386)
- [NOG protein co-treated with the compound co-treated with dorsomorphin co-treated with 4-(5-benzo(1,3)dioxol-5-yl-4-pyridin-2-yl-1H-imidazol-2-yl)benzamide] results in increased expression of SELENOP mRNA (PMID 27188386)
- [NOG protein co-treated with the compound co-treated with dorsomorphin co-treated with 4-(5-benzo(1,3)dioxol-5-yl-4-pyridin-2-yl-1H-imidazol-2-yl)benzamide] results in increased expression of SELENOW mRNA (PMID 27188386)
- [NOG protein co-treated with the compound co-treated with dorsomorphin co-treated with 4-(5-benzo(1,3)dioxol-5-yl-4-pyridin-2-yl-1H-imidazol-2-yl)benzamide] results in increased expression of SEMA3C mRNA (PMID 27188386)
- [NOG protein co-treated with the compound co-treated with dorsomorphin co-treated with 4-(5-benzo(1,3)dioxol-5-yl-4-pyridin-2-yl-1H-imidazol-2-yl)benzamide] results in increased expression of SEMA3E mRNA (PMID 27188386)
- [NOG protein co-treated with the compound co-treated with dorsomorphin co-treated with 4-(5-benzo(1,3)dioxol-5-yl-4-pyridin-2-yl-1H-imidazol-2-yl)benzamide] results in increased expression of SEPTIN4 mRNA (PMID 27188386)
- [NOG protein co-treated with the compound co-treated with dorsomorphin co-treated with 4-(5-benzo(1,3)dioxol-5-yl-4-pyridin-2-yl-1H-imidazol-2-yl)benzamide] results in increased expression of SEPTIN6 mRNA (PMID 27188386)
- [NOG protein co-treated with the compound co-treated with dorsomorphin co-treated with 4-(5-benzo(1,3)dioxol-5-yl-4-pyridin-2-yl-1H-imidazol-2-yl)benzamide] results in increased expression of SEPTIN8 mRNA (PMID 27188386)
- [NOG protein co-treated with the compound co-treated with dorsomorphin co-treated with 4-(5-benzo(1,3)dioxol-5-yl-4-pyridin-2-yl-1H-imidazol-2-yl)benzamide] results in increased expression of SERPINB9 mRNA (PMID 27188386)
- [NOG protein co-treated with the compound co-treated with dorsomorphin co-treated with 4-(5-benzo(1,3)dioxol-5-yl-4-pyridin-2-yl-1H-imidazol-2-yl)benzamide] results in increased expression of SERPINE1 mRNA (PMID 27188386)
- [NOG protein co-treated with the compound co-treated with dorsomorphin co-treated with 4-(5-benzo(1,3)dioxol-5-yl-4-pyridin-2-yl-1H-imidazol-2-yl)benzamide] results in increased expression of SERPINI1 mRNA (PMID 27188386)
- [NOG protein co-treated with the compound co-treated with dorsomorphin co-treated with 4-(5-benzo(1,3)dioxol-5-yl-4-pyridin-2-yl-1H-imidazol-2-yl)benzamide] results in increased expression of SERTAD4 mRNA (PMID 27188386)

Compound: Valproic Acid (MeSH D014635)
